Reaction: acetyl-CoA + 6 H(+) + oxaloacetate = (3S)-Citryl-CoA
Mass and charge balanced.
Compounds:
- acetyl-CoA (MNXM1104266; chebi:57288), C23H34N7O17P3S, charge -4, SMILES CC(=O)SCCNC(=O)CCNC(=O)[C@H](O)C(C)(C)COP(=O)([O-])OP(=O)([O-])OC[C@H]1O[C@@H](N2C=NC3=C2N=CN=C3N)[C@H](O)[C@@H]1OP(=O)([O-])[O-]
- H(+) (MNXM1; mnx:PROTON), H, charge 1, SMILES [H+]
- oxaloacetate (MNXM46; chebi:16452), C4H2O5, charge -2, SMILES O=C([O-])CC(=O)C(=O)[O-]
- (3S)-Citryl-CoA (MNXM1107836; keggC:C00566), C27H42N7O22P3S, charge 0, SMILES CC(C)(COP(=O)(O)OP(=O)(O)OC[C@H]1O[C@@H](N2C=NC3=C2N=CN=C3N)[C@H](O)[C@@H]1OP(=O)(O)O)[C@@H](O)C(=O)NCCC(=O)NCCSC(=O)C[C@](O)(CC(=O)O)C(=O)O

The same reaction in each source database:
- KEGG: (3S)-Citryl-CoA <=> Acetyl-CoA + Oxaloacetate

Names: (3S)-citryl-CoA oxaloacetate-lyase (acetyl-CoA-forming); citryl-CoA lyase
EC numbers: 4.1.3.34 (citryl-CoA lyase)
Source identifiers: KEGG R00354
MetaNetX MNXR191210
